Organism: Idiomarina loihiensis (strain ATCC BAA-735 / DSM 15497 / L2-TR)

Sub-pathway: dimethylallyl diphosphate from (2E)-4-hydroxy-3-methylbutenyl diphosphate
Step 1 of 1: 4-hydroxy-3-methylbut-2-enyl diphosphate reductase, gene ispH (IL1125), UniProt Q5QZR7, EC 1.17.7.4
  isopentenyl diphosphate + 2 oxidized [2Fe-2S]-[ferredoxin] + H2O = (2E)-4-hydroxy-3-methylbut-2-enyl diphosphate + 2 reduced [2Fe-2S]-[ferredoxin] + 2 H(+) [RHEA:24488]
  dimethylallyl diphosphate + 2 oxidized [2Fe-2S]-[ferredoxin] + H2O = (2E)-4-hydroxy-3-methylbut-2-enyl diphosphate + 2 reduced [2Fe-2S]-[ferredoxin] + 2 H(+) [RHEA:24825]
  Cofactors: [4Fe-4S] cluster
  Evidence for the pathway: by sequence model

Pathway: dimethylallyl diphosphate biosynthesis (isoprenoid biosynthesis) in Idiomarina loihiensis (strain ATCC BAA-735 / DSM 15497 / L2-TR).
